SLC11A1: innate immunity interactions
Curated in InnateDB. Organism: Homo sapiens.

- ACTB interacts with SLC11A1 (transcriptional regulation; SLC11A1 dna). pull down, myeloblast, promyelocytic leukemia cell line, PMID 21300803
- ATF3 interacts with SLC11A1 (transcriptional regulation; SLC11A1 dna). pull down, myeloblast, promyelocytic leukemia cell line, PMID 21300803
- Complex of 4 interactors (physical association; SLC11A1 dna). chromatin immunoprecipitation assay, myeloblast, promyelocytic leukemia cell line, PMID 21300803
- EGR1 interacts with SLC11A1 (physical association; SLC11A1 dna). chromatin immunoprecipitation assay, prostate cancer cell line, PMID 19032775
- ELAVL1 interacts with SLC11A1 (transcriptional regulation; SLC11A1 rna). coimmunoprecipitation, myeloblast, promyelocytic leukemia cell line, PMID 16135804
- JUNB interacts with SLC11A1 (transcriptional regulation; SLC11A1 dna). pull down, myeloblast, promyelocytic leukemia cell line, PMID 21300803
- SMARCA4 interacts with SLC11A1 (transcriptional regulation; SLC11A1 dna). pull down, myeloblast, promyelocytic leukemia cell line, PMID 21300803